Organism: Homo sapiens
Category: Drug Action

Compounds and other labels in the diagram
Droperidol

Pathway: Droperidol Drug Metabolism Action Pathway (SMP0142907)